Organism: Caenorhabditis elegans

Sub-pathway: L-kynurenine from L-tryptophan
Step 1 of 2: Tryptophan 2,3-dioxygenase, gene tdo-2, UniProt Q09474, EC 1.13.11.11
  L-tryptophan + O2 = N-formyl-L-kynurenine [RHEA:24536] PMID:27995966
  Cofactors: heme
  Evidence for the pathway: experimental (PMID:22927396, PMID:27995966)

Pathway: L-tryptophan degradation via kynurenine pathway (amino-acid degradation) in Caenorhabditis elegans.
